Left side:
- (13S)-hydroperoxy-(9Z,11E,15Z)-octadecatrienoate [(9Z,11E,13S,15Z)-13-hydroperoxyoctadeca-9,11,15-trienoate]: CHEBI:58757; formula C18H29O4, charge -1; SMILES CC/C=C\C[C@@H](/C=C/C=C\CCCCCCCC(=O)[O-])OO
Right side:
- plasmodiophorol A [plasmodiophorol A(1−)]: CHEBI:194366; formula C18H29O4, charge -1; SMILES CC[C@H](O)[C@@H]1C[C@@H]2O[C@@H]2[C@H]1/C=C\CCCCCCCC(=O)[O-]
Reaction SMILES (left to right): CC/C=C\C[C@@H](/C=C/C=C\CCCCCCCC(=O)[O-])OO>>[H][C@@]1([C@@H](O)CC)C[C@@H]2O[C@@H]2[C@H]1/C=C\CCCCCCCC(=O)[O-]
Status: approved, chemically balanced.

Enzymes curated in Swiss-Prot (2 proteins, 2 organisms):
- Ectocarpus siliculosus (Brown alga) (Conferva siliculosa): HPB, Hydroperoxide bicyclase CYP5164A3, mitochondrial (D8LQS7; physiological direction left-to-right; experimental; PMID:35835431)
- Plasmodiophora brassicae (Clubroot disease agent): CYP50918A1, Mitochondrial hydroperoxide bicyclase CYP50918A1 (A0A0G4IRM5; physiological direction left-to-right; experimental; PMID:34450267)

Literature: PMID:35835431, PMID:34450267

These participants make up RHEA:75603: (13S)-hydroperoxy-(9Z,11E,15Z)-octadecatrienoate = plasmodiophorol A
